C8y-C8y:N1a+*-*+O5x:C8x+N5x-C8x+N4x; N5x-N4x:*-*:C8y+C8y-C8y+C8y; O2c-O1c:P1b-*:P1b-P1b
KEGG reaction class RC01825 (atom-type changes at the reaction centre, the different atoms and the matched atoms)

Substrate-product pairs
- dUMP / dCTP

Reactions
- dCTP + 2 H2O <=> dUMP + Diphosphate + Ammonia (R07307)

Pathways
- Pyrimidine metabolism (rn00240)
- Metabolic pathways (rn01100)
- Nucleotide metabolism (rn01232)

Orthologs
- dCTP deaminase (dUMP-forming) [EC:3.5.4.30] (K09887)
